L-isoleucine biosynthesis in Prosthecochloris aestuarii (strain DSM 271 / SK 413)

Class: Amino-acid biosynthesis

Sub-pathway: L-isoleucine from 2-oxobutanoate
Step 2 of 4: Ketol-acid reductoisomerase (NADP(+)), gene ilvC (Paes_0741), UniProt B4S6N3, EC 1.1.1.86
  (2R)-2,3-dihydroxy-3-methylbutanoate + NADP(+) = (2S)-2-acetolactate + NADPH + H(+) [RHEA:22068]
  (2R,3R)-2,3-dihydroxy-3-methylpentanoate + NADP(+) = (S)-2-ethyl-2-hydroxy-3-oxobutanoate + NADPH + H(+) [RHEA:13493]
  Cofactors: Mg(2+)
  Function: Involved in the biosynthesis of branched-chain amino acids (BCAA). Catalyzes an alkyl-migration followed by a ketol-acid reduction of (S)-2-acetolactate (S2AL) to yield (R)-2,3-dihydroxy-isovalerate. In the isomerase reaction, S2AL is rearranged via a Mg-dependent methyl migration to produce 3-hydroxy-3-methyl-2-ketobutyrate (HMKB). In the reductase reaction, this 2-ketoacid undergoes a metal-dependent reduction by NADPH to yield (R)-2,3-dihydroxy-isovalerate.
  Evidence for the pathway: by sequence model
